Organism: Rhodococcus jostii (strain RHA1)

Member: Bifunctional protein FolD 1, gene folD1 (RHA1_ro01817), UniProt Q0SFQ8, EC 1.5.1.5, 3.5.4.9
  (6R)-5,10-methylene-5,6,7,8-tetrahydrofolate + NADP(+) = (6R)-5,10-methenyltetrahydrofolate + NADPH [RHEA:22812]
  (6R)-5,10-methenyltetrahydrofolate + H2O = (6R)-10-formyltetrahydrofolate + H(+) [RHEA:23700]
  Function: Catalyzes the oxidation of 5,10-methylenetetrahydrofolate to 5,10-methenyltetrahydrofolate and then the hydrolysis of 5,10-methenyltetrahydrofolate to 10-formyltetrahydrofolate.
  Evidence for the pathway: by sequence model
Member: Bifunctional protein FolD 2, gene folD2 (RHA1_ro06234), UniProt Q0S375, EC 1.5.1.5, 3.5.4.9
  (6R)-5,10-methylene-5,6,7,8-tetrahydrofolate + NADP(+) = (6R)-5,10-methenyltetrahydrofolate + NADPH [RHEA:22812]
  (6R)-5,10-methenyltetrahydrofolate + H2O = (6R)-10-formyltetrahydrofolate + H(+) [RHEA:23700]
  Evidence for the pathway: by sequence model

Pathway: tetrahydrofolate interconversion (one-carbon metabolism) in Rhodococcus jostii (strain RHA1).
